Curated chemical-gene interactions, Comparative Toxicogenomics Database
Organism: organism not stated

Interactions in context:
- the compound promotes the reaction [[MMUT protein results in increased metabolism of methylmalonyl-coenzyme A] which results in increased chemical synthesis of succinyl-coenzyme A] (PMID 16823967)

Compound: cobamamide (MeSH C000913)
